Ligand: hydromorphone
Type: synthetic organic, approved drug

Targets:
1. δ receptor [OPRD1] (agonist; pKi 7.4; human; PMID 19282177)
2. κ receptor [OPRK1] (agonist; pKi 8.6; human; PMID 19282177)
3. μ receptor [OPRM1] (agonist; pKi 9.6; human; PMID 19282177)